Galactose metabolism

ModelSEED model template for Gram-positive bacteria, version 7. Each reaction is followed by the functional roles that bring it into a model.

UDP-galactose <=> UDP-D-galacto-1,4-furanose (rxn00358; conditional)
  requires: UDP-galactopyranose mutase (EC 5.4.99.9)
H2O + Galactosylglycerol <=> Glycerol + Galactose (rxn00819; conditional)
  requires: Alpha-galactosidase (EC 3.2.1.22) OR Alpha-galactosidase precursor (EC 3.2.1.22)
NAD + Galactose <=> NADH + H+ + D-Galactono-1,4-lactone (rxn00810; conditional)
  requires: D-galactose 1-dehydrogenase (EC 1.1.1.48) OR galactose 1-dehydrogenase (EC 1.1.1.48)
H2O + D-Galactono-1,4-lactone <=> H+ + D-Galactonate (rxn02174; conditional)
D-Galactonate => H2O + 2-Dehydro-3-deoxy-D-galactonate (rxn02173; conditional)
  requires: Galactonate dehydratase (EC 4.2.1.6)
ATP + 2-Dehydro-3-deoxy-D-galactonate => ADP + H+ + 2-Dehydro-3-deoxy-D-galactonate 6-phosphate (rxn02429; conditional)
  requires: 2-dehydro-3-deoxygalactonokinase (EC 2.7.1.58)
2-Dehydro-3-deoxy-D-galactonate 6-phosphate <=> Pyruvate + Glyceraldehyde3-phosphate (rxn00783; conditional)
  requires: 2-dehydro-3-deoxyphosphogalactonate aldolase (EC 4.1.2.21) OR 2-dehydro-3-deoxy-phosphogluconate/2-dehydro-3-deoxy-6-phosphogalactonate aldolase (EC 4.1.2.55)
D-Tagatose 1,6-biphosphate <=> Glycerone-phosphate + Glyceraldehyde3-phosphate (rxn00787; conditional)
  requires: Tagatose 1,6-bisphosphate aldolase (EC 4.1.2.40) OR D-tagatose-1,6-bisphosphate aldolase subunit KbaY (EC 4.1.2.40) OR Tagatose-1,6-bisphosphate aldolase GatY (EC 4.1.2.40) OR D-tagatose-1,6-bisphosphate aldolase subunit KbaZ
H2O + Epimelibiose <=> Galactose + D-Mannose (rxn00977; conditional)
  requires: Alpha-galactosidase (EC 3.2.1.22) OR Alpha-galactosidase precursor (EC 3.2.1.22)
NADP + Galactose <=> NADPH + H+ + D-Galactono-1,5-lactone (rxn00812; conditional)
  requires: galactose 1-dehydrogenase (NADP+) (EC 1.1.1.120)
NAD + Galactose <=> NADH + H+ + D-Galactono-1,5-lactone (rxn12185; conditional)
  requires: aldose 1-dehydrogenase (EC 1.1.1.121)
H2O + Melibiitol <=> Galactose + Sorbitol (rxn02093; conditional)
  requires: Alpha-galactosidase (EC 3.2.1.22) OR Alpha-galactosidase precursor (EC 3.2.1.22)
NADP + Galactose <=> NADPH + H+ + D-Galactono-1,4-lactone (rxn00813; conditional)
  requires: galactose 1-dehydrogenase (NADP+) (EC 1.1.1.120) OR D-galactose 1-dehydrogenase (EC 1.1.1.48)
H+ + N-Acetyl-D-chondrosamine + Protein N-pros-phosphohistidine <=> N-Acetyl-D-galactosamine 6-phosphate + Protein histidine (rxn11878; conditional)
H2O + N-Acetyl-D-galactosamine 6-phosphate <=> Acetate + D-Galactosamine 6-phosphate (rxn03504; conditional)
  requires: N-acetylglucosamine-6-phosphate deacetylase (EC 3.5.1.25) OR N-acetylgalactosamine-6-phosphate deacetylase (EC 3.5.1.25) OR N-acetylgalactosamine-6-phosphate deacetylase
H2O + D-Galactosamine 6-phosphate <=> NH3 + H+ + D-Tagatose 6-phosphate (rxn11877; conditional)
  requires: Galactosamine-6-phosphate isomerase [deaminating]
ATP + D-Tagatose 6-phosphate <=> ADP + H+ + D-Tagatose 1,6-biphosphate (rxn02314; conditional)
  requires: 6-phosphofructokinase class II (EC 2.7.1.11) OR 6-phosphofructokinase (EC 2.7.1.11) OR Tagatose-6-phosphate kinase (EC 2.7.1.144)
CTP + D-Tagatose 6-phosphate => H+ + CDP + D-Tagatose 1,6-biphosphate (rxn02315; conditional)
  requires: 6-phosphofructokinase class II (EC 2.7.1.11) OR 6-phosphofructokinase (EC 2.7.1.11)
UTP + D-Tagatose 6-phosphate => UDP + H+ + D-Tagatose 1,6-biphosphate (rxn02316; conditional)
  requires: 6-phosphofructokinase class II (EC 2.7.1.11) OR 6-phosphofructokinase (EC 2.7.1.11)
ITP + D-Tagatose 6-phosphate <=> H+ + IDP + D-Tagatose 1,6-biphosphate (rxn02317; conditional)
  requires: 6-phosphofructokinase class II (EC 2.7.1.11) OR 6-phosphofructokinase (EC 2.7.1.11)
H+ + D-Chondrosamine + Protein N-pros-phosphohistidine <=> D-Galactosamine 6-phosphate + Protein histidine (rxn11879; conditional)
D-Glucose + UDP-galactose <=> UDP + LACT (rxn00356; conditional)
LACT + Protein N-pros-phosphohistidine <=> Lactose-6-phosphate + Protein histidine (rxn06677; conditional)
  requires: PTS system, lactose-specific IIA component (EC 2.7.1.207) AND PTS system, lactose-specific IIB component (EC 2.7.1.207)
H2O + Lactose-6-phosphate => beta-D-Glucose + 6-Phospho-D-galactose (rxn02332; conditional)
  requires: 6-phospho-beta-galactosidase (EC 3.2.1.85)
6-Phospho-D-galactose <=> D-Tagatose 6-phosphate (rxn02318; conditional)
  requires: Galactose-6-phosphate isomerase, LacA subunit (EC 5.3.1.26) OR Galactose-6-phosphate isomerase, LacB subunit (EC 5.3.1.26)
ATP + D-Tagatose => ADP + H+ + D-Tagatose 6-phosphate (rxn02094; conditional)
  requires: D-tagatose 6-kinase (EC 2.7.1.101)
NAD + Galactitol 1-phosphate <=> NADH + H+ + D-Tagatose 6-phosphate (rxn03856; conditional)
  requires: Galactitol-1-phosphate 5-dehydrogenase (EC 1.1.1.251)
H2O + Sucrose => D-Glucose + D-Fructose (rxn00575; conditional)
  requires: beta-fructofuranosidase (EC 3.2.1.26) AND Sucrose-6-phosphate hydrolase (EC 3.2.1.26)
H2O + O2 + Galactose => H2O2 + H+ + D-Galactonate (rxn00814; conditional)
  requires: Galactose oxidase precursor (EC 1.1.3.9) OR galactose oxidase (EC 1.1.3.9)
H2O + Melibiose <=> D-Glucose + Galactose (rxn00817; conditional)
  requires: Alpha-galactosidase (EC 3.2.1.22)
NADH + H+ + Galactose <=> NAD + Dulcose (rxn11551; conditional)
NAD + Dulcose <=> NADH + H+ + D-Tagatose (rxn02095; conditional)
  requires: galactitol 2-dehydrogenase (EC 1.1.1.16)
H2O + Melitose => Sucrose + Galactose (rxn00818; conditional)
  requires: Alpha-galactosidase (EC 3.2.1.22)
Sucrose + Galactinol <=> L-Inositol + Melitose (rxn01738; conditional)
UDP-galactose + L-Inositol <=> UDP + Galactinol (rxn00888; conditional)
  requires: monoterpenol beta-glucosyltransferase (EC 2.4.1.127)
H2O + Galactinol <=> Galactose + L-Inositol (rxn00890; conditional)
  requires: Alpha-galactosidase (EC 3.2.1.22) OR Alpha-galactosidase precursor (EC 3.2.1.22)
NADPH + H+ + Galactose <=> NADP + Dulcose (rxn11552; conditional)
  requires: aldehyde reductase (EC 1.1.1.21)
Dulcose + Protein N-pros-phosphohistidine <=> Galactitol 1-phosphate + Protein histidine (rxn06934; conditional)
H2O + Melitose => D-Fructose + Melibiose (rxn01737; conditional)
  requires: Sucrose-6-phosphate hydrolase (EC 3.2.1.26)
H2O + Manninotriose => Galactose + Melibiose (rxn03838; conditional)
  requires: Alpha-galactosidase (EC 3.2.1.22)
Galactose <=> alpha-D-Galactose (rxn40368; conditional)
  requires: Aldose 1-epimerase (EC 5.1.3.3)
Melitose + Galactinol <=> L-Inositol + Stachyose (rxn02451; conditional)
H2O + Stachyose => Galactose + Melitose (rxn02596; conditional)
  requires: Alpha-galactosidase (EC 3.2.1.22) OR Alpha-galactosidase precursor (EC 3.2.1.22)
H2O + LACT <=> Galactose + alpha-D-Glucose (rxn15230; conditional)
  requires: Beta-galactosidase (EC 3.2.1.23)
H2O + Stachyose <=> D-Fructose + Manninotriose (rxn02597; conditional)
  requires: Sucrose-6-phosphate hydrolase (EC 3.2.1.26) OR beta-fructofuranosidase (EC 3.2.1.26)
2-Dehydro-3-deoxy-D-galactonate <=> Pyruvate + D-Glyceraldehyde (rxn40366; conditional)
  requires: 2-dehydro-3-deoxy-phosphogluconate/2-dehydro-3-deoxy-6-phosphogalactonate aldolase (EC 4.1.2.55)